Redox Mechanisms in Neurodegeneration: From Disease Outcomes to Therapeutic Opportunities
Redox Mechanisms in Neurodegeneration: From Disease Outcomes to Therapeutic Opportunities. Juan I. Sbodio, et al. Antioxid Redox Signal. 2019 Apr 10;30(11):1450-1499. PMC6393771, F8

Oxidative stress, BACE1, and amyloid beta aggregation. In Alzheimer's disease, there is an increased production of amyloid beta 42, Aβ(), which is generated by the action of BACE1 on the APP. Aβ() induces oxidative stress, one of the modes being reduction of metal ions such as the ferric ion to ferrous ion, which can generate hydroxyl radicals via the Fenton chemistry. Aβ() production leads to the activation of the JNK pathway, which results in upregulation of BACE1, which further increases production of Aβ() and oxidative stress to create a cycle of oxidative stress, Aβ() production and aggregation leading to neurodegeneration. Aβ, β-amyloid; APP, amyloid precursor protein; BACE1, β-secretase 1; JNK, Jun N-terminal kinase. Color images are available online.
